daphnin interconversion

Source: MetaCyc pathway diagram

Processes:
1. daphnetin + UDP-α-D-glucose => H+ + daphnin + UDP
   catalysed by: UDPG:o-dihydroxycoumarin 7-O-glucosyltransferase
2. H2O + daphnin => daphnetin + D-glucopyranose
   catalysed by: daphnin transglucosylase (β-glucosidase activity) (inhibited by Hg2+, D-glucono-1,5-lactone, Cu2+)

Identifier: PWY-7056
